Organism: Synechococcus elongatus (strain ATCC 33912 / PCC 7942 / FACHB-805) (Anacystis nidulans R2)

Sub-pathway: heme O from protoheme
Step 1 of 1: Protoheme IX farnesyltransferase, gene ctaB (Synpcc7942_2600), UniProt Q31JY9, EC 2.5.1.141
  heme b + (2E,6E)-farnesyl diphosphate + H2O = Fe(II)-heme o + diphosphate [RHEA:28070]
  Location: Cell inner membrane; Multi-pass membrane protein
  Function: Converts heme B (protoheme IX) to heme O by substitution of the vinyl group on carbon 2 of heme B porphyrin ring with a hydroxyethyl farnesyl side group.
  Evidence for the pathway: by sequence model

Pathway: heme O biosynthesis (porphyrin-containing compound metabolism) in Synechococcus elongatus (strain ATCC 33912 / PCC 7942 / FACHB-805) (Anacystis nidulans R2).
